TEAD2 (Homo sapiens): relations recorded in Comparative Toxicogenomics Database
Gene-to-gene relations here were derived automatically, often by joining two papers through a shared chemical. They need not mean that one gene acts on the other.

TEAD2 has its expression controlled by NOG [PMID 27188386]; TGFB1 [PMID 30165855].
TEAD2 is affected by 17beta-estradiol [PMID 30165855, 31614463]; 2,3,7,8-tetrachlorodibenzodioxine [PMID 21570461, 22574217, 24058054]; Copper [PMID 20971185]; N(alpha)-methyl-L-tryptophan [PMID 31054353]; O-methyleugenol [PMID 32234424]; acrylamide [PMID 32763439]; aristolochic acid A [PMID 33212167]; benzo[a]pyrene [PMID 27901495, 32234424]; diazinon [PMID 22964155]; dorsomorphin [PMID 27188386]; entinostat [PMID 27188386]; ethanol [PMID 29432896]; gallic acid [PMID 34408198]; lead(0) [PMID 28903495]; methylmercury chloride [PMID 28001369]; sulforaphane [PMID 31838189]; temozolomide [PMID 31758290]; thapsigargin [PMID 22378314]; tris(2-butoxyethyl) phosphate [PMID 29024780]; tunicamycin [PMID 22378314]; urethane [PMID 28818685]; valproic acid [PMID 21427059, 23179753, 24935251, 25979313, 26272509, 27188386 and 2 more]; zoledronic acid [PMID 24714768].